Relations of Homo sapiens CYB561A3 in Comparative Toxicogenomics Database, through Pathway Commons
Gene-to-gene relations here were derived automatically, often by joining two papers through a shared chemical. They need not mean that one gene acts on the other.

CYB561A3 has its expression controlled by INS [PMID 28628672].
CYB561A3 is affected by 2,3,7,8-tetrachlorodibenzodioxine [PMID 20106945, 21570461, 22298810, 26159488, 30096437]; 3-isobutyl-1-methyl-7H-xanthine [PMID 28628672]; N(alpha)-methyl-L-tryptophan [PMID 31054353]; aflatoxin B1 [PMID 32234424]; aristolochic acid A [PMID 33212167]; benzo[a]pyrene [PMID 20106945]; bisphenol A [PMID 28628672]; cisplatin [PMID 27392435]; cyclosporin A [PMID 20106945, 25562108]; dexamethasone [PMID 28628672]; doxorubicin [PMID 29803840]; indometacin [PMID 28628672]; lead(0) [PMID 19921347]; leflunomide [PMID 28988120]; paracetamol [PMID 22230336]; perfluorononanoic acid [PMID 32588087]; perfluorooctane-1-sulfonic acid [PMID 32588087]; sodium dodecyl sulfate [PMID 31734321]; sunitinib [PMID 31533062]; troglitazone [PMID 25572481]; valproic acid [PMID 29154799].